Levodopa
Danio rerio, Comparative Toxicogenomics Database, MeSH D007980

Effects on cell and tissue processes:
- [[Cadmium co-treated with [Polyvinyl Chloride results in increased abundance of Microplastics]] affects metabolic process] which results in decreased abundance of Levodopa, in Intestines (PMID 39288879)
- [[Polypropylenes results in increased abundance of Microplastics] which affects metabolic process] which results in decreased abundance of Levodopa, in Intestines (PMID 39288879)
